POU3F1 (POU class 3 homeobox 1)
Signalling relations curated in SPIKE. Organism: Homo sapiens.

- Interacts with: PER3 [PMID 16311519]